Organism: Homo sapiens
Category: Metabolite Pathway / Drug Action

## Description
Temelastine is a second-generation H1-antihistamine. H1-antihistamines interfere with the agonist action of histamine at the H1 receptor and are administered to attenuate inflammatory process in order to treat conditions such as allergic rhinitis, allergic conjunctivitis, and urticaria. Reducing the activity of the NF-κB immune response transcription factor through the phospholipase C and the phosphatidylinositol (PIP2) signalling pathways also decreases antigen presentation and the expression of pro-inflammatory cytokines, cell adhesion molecules, and chemotactic factors. Furthermore, lowering calcium ion concentration leads to increased mast cell stability which reduces further histamine release. First-generation antihistamines readily cross the blood-brain barrier and cause sedation and other adverse central nervous system (CNS) effects (e.g. nervousness and insomnia). Second-generation antihistamines are more selective for H1-receptors of the peripheral nervous system (PNS) and do not cross the blood-brain barrier. Consequently, these newer drugs elicit fewer adverse drug reactions.

## Proteins
Gβ (GNB1, P62873); Protein kinase C beta type (PRKCB, P05771); Inositol 1,4,5-trisphosphate receptor type 1 (ITPR1, Q14643); Guanine nucleotide-binding protein G(q) subunit alpha (GNAQ, P50148); 1-phosphatidylinositol 4,5-bisphosphate phosphodiesterase beta-1 (PLCB1, Q9NQ66); Gγ (GNG2, P59768); Nuclear factor NF-kappa-B p105 subunit (NFKB1, P19838); Histamine H1 receptor (HRH1, P35367)

## Metabolites
1,2-diacyl-sn-glycerol; Calcium; Guanosine diphosphate; Guanosine triphosphate; Histamine; Inositol 1,4,5-trisphosphate; Temelastine; Water; phosphatidylinositol 4,5-bisphosphate

## Reactions
1. Transport: Calcium [Endoplasmic Reticulum] => Calcium [Cytoplasm]; transporter: Inositol 1,4,5-trisphosphate receptor type 1 (ITPR1)
2. Histamine H1 receptor (Homo sapiens)_Gαq (Homo sapiens)_Guanosine diphosphate_Gβγ (Homo sapiens) (HRH1, GNAQ, GNB1, GNG2) => Histamine_Histamine H1 receptor (Homo sapiens) (HRH1) + Guanosine triphosphate_Gαq (Homo sapiens) (GNAQ) + Gβγ (GNB1, GNG2); in Cell Membrane
3. Water + phosphatidylinositol 4,5-bisphosphate => 1,2-diacyl-sn-glycerol + Inositol 1,4,5-trisphosphate; catalyst: 1-phosphatidylinositol 4,5-bisphosphate phosphodiesterase beta-1 (PLCB1); in Cell Membrane

## Regulation
[Guanosine triphosphate:Gαq] activates (+) Phospholipase C, beta 1
Histamine activates (+) [Histamine H1 receptor:Gαq:Guanosine diphosphate:Gβγ]
1,2-Diacyl-sn-glycerol activates (+) protein kinase C beta
Inositol 1,4,5-trisphosphate activates (+) Inositol 1,4,5-trisphosphate receptor type 1 (ITPR1)
protein kinase C beta activates (+) Nuclear factor NF-kappa-B p105 subunit (NFKB1)
Calcium activates (+) protein kinase C beta
Temelastine inhibits (-) [Histamine:Histamine H1 receptor]

## Linked pathways
Mast Cells Release Histamine via Histamine

## References
PMID 22035879, PMID 7913608, PMID 2174351, PMID 2882773, PMID 11118617, PMID 10760467, PMID 9628581, PMID 27108799, PMID 3095147, PMID 16710414, PMID 10833460, PMID 17974005

Pathway: Temelastine H1-Antihistamine Action (SMP0062880, PW063837)